Regulon: SgaR2 regulon
Organism: Streptococcus suis 05ZYH33
Source: RegPrecise 3
Regulator type: Transcription factor
Size: 3 genes in 1 operons
Method: comparative genomics reconstruction; positions are relative to the first gene's start codon
Biological process: Ascorbate utilization
Effector: SgaB2, ascorbate-specific PTS system, EIIB component; HPr, phosphocarrier protein
Regulator family: BglG
Regulator locus tag: SSU05_0187
Regulog: SgaR2 - Streptococcaceae

Regulated operons:
- sgaR2-sgaB2-sgaT2. Site: TAATTGGGCTCAAAGA at -66 (score 5.2). Genes: sgaR2 (SSU05_0187): Ascorbate utilization transcriptional regulator SgaR2, BglG family; sgaB2 (SSU05_0188): Ascorbate-specific PTS system, EIIB component (EC 2.7.1.69); sgaT2 (SSU05_0189): Ascorbate-specific PTS, EIIC component.
